Ergocalciferols
Homo sapiens, Comparative Toxicogenomics Database, MeSH D004872

Ergocalciferols results in decreased activity of protein:
- DIO1, DIO2, DIO3 (PMID 30561685)

Ergocalciferols results in increased expression of mRNA:
- PPARGC1A (PMID 23056435)

Interactions in context:
- CYP11A1 protein results in increased metabolism of Ergocalciferols (PMID 24382416)

Effects on cell and tissue processes:
- [22-hydroxycholesterol results in decreased xenobiotic metabolic process] which results in decreased metabolism of Ergocalciferols, in Placenta, Mitochondria (PMID 24382416)
- [Ketoconazole results in decreased xenobiotic metabolic process] which results in decreased metabolism of and results in decreased hydroxylation of Ergocalciferols, in Keratinocytes, Cell Line (PMID 24382416)
